A KEGG ortholog group

The ortholog described above: THO complex subunit THP2
KEGG ortholog K18713
Symbol: THP2

## Genes in model organisms
Saccharomyces cerevisiae (budding yeast): THP2
